(3R)-3-hydroxyacyl-[acyl-carrier protein]  (Acyl carrier protein, acpP, UniProt P0A6A8)

Organism: Escherichia coli K-12

Function:
Carrier of the growing fatty acid chain in fatty acid biosynthesis.